Module M16.1: phosphorelay signal transduction system
Streptomyces coelicolor A3(2), Abasy Atlas

Enriched processes: phosphorelay signal transduction system (GO:0000160, q = 4.0e-05); DNA-templated transcription, initiation (GO:0006352, q = 9.6e-04); regulation of transcription, DNA-templated (GO:0006355, q = 2.7e-03); antibiotic biosynthetic process (GO:0017000, q = 2.8e-02); ectoine biosynthetic process (GO:0019491, q = 1.1e-02); mycelium development (GO:0043581, q = 2.0e-04)
Method: natural decomposition of the regulatory network into locally independent modules

Genes:
- SCO0072
- SCO0179
- SCO0199: alcohol dehydrogenase
- SCO0200
- SCO0204
- SCO0207
- SCO0208
- SCO0216
- SCO0217
- SCO0255
- SCO0275
- SCO0310
- SCO0323
- SCO0330
- SCO0381
- SCO0608
- SCO0666: catalase
- SCO0673
- SCO0674
- SCO0675
- SCO0702
- SCO0812
- SCO0877
- SCO0888
- SCO0992
- SCO1104
- SCO1147
- SCO1222
- SCO1273
- SCO1276: RNA polymerase ECF sigma factor
- SCO1419
- SCO1480
- SCO1489: DNA-binding protein
- SCO1565: glycerophosphoryl diester phosphodiesterase
- SCO1619
- SCO1674
- SCO1675
- SCO1712
- SCO1753
- SCO1800
- SCO1839
- SCO1863: hypothetical protein
- SCO2014
- SCO2025: glutamate synthase subunit beta
- SCO2026: glutamate synthase large subunit
- SCO2077
- SCO2090
- SCO2127
- SCO2140
- SCO2195
- SCO2372
- SCO2374
- SCO2400
- SCO2404
- SCO2473
- SCO2486
- SCO2527
- SCO2529
- SCO2552: hypothetical protein
- SCO2652
- SCO2699
- SCO2700
- SCO2701
- SCO2705
- SCO2716
- SCO2717
- SCO2718
- SCO2719
- SCO2726
- SCO2727
- SCO2775
- SCO2792: AraC family transcription regulator
- SCO2817
- SCO2833
- SCO2907: PTS transmembrane component
- SCO2924
- SCO2933: permease binding-protein component
- SCO2958
- SCO2959
- SCO2964
- SCO2967
- SCO2978
- SCO3013
- SCO3063
- SCO3139
- SCO3198
- SCO3201
- SCO3217: transcriptional regulator
- SCO3225: two component sensor kinase
- SCO3227: aminotransferase
- SCO3228: glycolate oxidase
- SCO3230: CDA peptide synthetase I
- SCO3323: RNA polymerase sigma factor
- SCO3328: hypothetical protein
- SCO3361
- SCO3362
- SCO3571
- SCO3606
- SCO3727: stress response protein
- SCO3859
- SCO3886
- SCO3887
- SCO3892
- SCO3925: transcriptional regulator
- SCO3926: regulator
- SCO3932
- SCO3999
- SCO4002: secreted protein
- SCO4034: RNA polymerase sigma factor
- SCO4072: LuxR family two component system response regulator
- SCO4073: sensor kinase
- SCO4074: integral membrane protein
- SCO4075: ABC transport protein, ATP-binding subunit
- SCO4091: DNA-binding protein
- SCO4118: TetR family transcriptional regulator
- SCO4122
- SCO4142: phosphate-binding protein precursor
- SCO4183
- SCO4198
- SCO4226
- SCO4227
- SCO4228: phosphate transport system regulator
- SCO4229: sensor kinase
- SCO4237
- SCO4543
- SCO4561
- SCO4768: two-component regulator
- SCO4777
- SCO4880: transferase
- SCO4883
- SCO4908
- SCO4921
- SCO4947
- SCO5071: hydroxylacyl-CoA dehydrogenase
- SCO5072: hydroxylacyl-CoA dehydrogenase
- SCO5073: oxidoreductase
- SCO5074: dehydratase
- SCO5075: oxidoreductase
- SCO5076: integral membrane protein
- SCO5077: hypothetical protein
- SCO5080: hydrolase
- SCO5087: actinorhodin polyketide beta-ketoacyl synthase alpha subunit
- SCO5112
- SCO5113
- SCO5114
- SCO5115
- SCO5116
- SCO5223
- SCO5249
- SCO5260
- SCO5261
- SCO5314: whiE protein VII
- SCO5316: acyl carrier protein
- SCO5317: polyketide beta-ketoacyl synthase beta
- SCO5318: polyketide beta-ketoacyl synthase alpha
- SCO5319: whiE protein II
- SCO5320: whiE protein I
- SCO5321: polyketide hydroxylase
- SCO5351
- SCO5385
- SCO5393
- SCO5403: two-component system response regulator
- SCO5465
- SCO5477: oligopeptide-binding lipoprotein
- SCO5582: regulator
- SCO5819: sporulation transcription factor, WhiH
- SCO5881: response regulator
- SCO5882
- SCO5883
- SCO5884
- SCO5885
- SCO5886
- SCO5887
- SCO5889
- SCO5890
- SCO5891
- SCO5892
- SCO5893
- SCO5894
- SCO5895
- SCO5896
- SCO5897
- SCO5898
- SCO5978
- SCO5979
- SCO6029: two-component regulator
- SCO6040
- SCO6041
- SCO6102
- SCO6180: transferase
- SCO6198
- SCO6222
- SCO6256
- SCO6266: ScbA protein
- SCO6271
- SCO6272
- SCO6273: type I polyketide synthase
- SCO6274
- SCO6275
- SCO6276: secreted protein
- SCO6278: integral membrane transport protein
- SCO6279: diaminobutyrate-pyruvate aminotransferase
- SCO6280: regulatory protein
- SCO6282: 3-oxoacyl-[acyl-carrier protein] reductase
- SCO6283
- SCO6284: decarboxylase
- SCO6288
- SCO6377
- SCO6429
- SCO6520: RNA polymerase sigma factor
- SCO6681: serine/threonine protein kinase
- SCO6683: ABC transporter ATP-binding protein
- SCO6684: ABC transporter ATP-binding protein
- SCO6685: two-component system response regulator
- SCO6691
- SCO6705
- SCO6706
- SCO6748
- SCO6974
- SCO6975
- SCO6976
- SCO6978
- SCO6979
- SCO6980
- SCO6981
- SCO6982
- SCO6985
- SCO7155
- SCO7162
- SCO7163
- SCO7164
- SCO7257
- SCO7277: regulator protein
- SCO7278: RNA polymerase sigma factor
- SCO7289
- SCO7314: RNA polymerase sigma factor
- SCO7325: anti-sigma factor antagonist
- SCO7336
- SCO7337
- SCO7339
- SCO7344
- SCO7688
- SCO7697: secreted hydrolase
- SCOt24
- ackA
- actII-4: actinorhodin cluster activator protein
- actIII: ketoacyl reductase
- afsQ1
- afsR: regulatory protein
- amfC
- cseA: hypothetical protein
- cseB: two-component system response regulator
- cseC: sensory histidine kinase contains hydrophobic membrane spanning regions
- ctaB
- cyc1
- cyc2
- cysS: cysteinyl-tRNA synthetase
- ectA
- ectB
- ectC
- ectD
- fabH3
- ftsY
- ftsZ
- gap
- glgB2
- glnR: transcriptional regulatory protein
- guaB: inosine 5' monophosphate dehydrogenase
- hrdD: RNA polymerase principal sigma factor
- hup1
- leuA
- lig
- mshA: glycosyltransferase
- mshC
- nadA
- nuoA
- panC
- pckG
- prsH: anti-sigma factor
- purE: phosphoribosylaminoimidazole carboxylase catalytic subunit PurE
- purL
- ramS: hypothetical protein
- rbsA1
- redD: transcriptional regulator RedD
- relA: GTP pyrophosphokinase
- rplY
- rsbA
- rsbV
- scoT
- serC
- sigB: RNA polymerase sigma factor sig8
- sigF: RNA polymerase sigma factor
- sigH: RNA polymerase sigma factor
- sigI
- sti1
- tatA
- trxC: thioredoxin
- ureA
- whiA
- whiB: sporulation regulatory protein
- whiD
- whiG: RNA polymerase sigma factor WhiG
